Exchange in Methanococcus maripaludis
Subsystem of Richards2016 - Genome-scale metabolic reconstruction of Methanococcus maripaludis (iMR539) (BioModels BIOMD0000001099), a genome-scale metabolic model of Methanococcus maripaludis. It holds 57 reactions.

reaction | equation | compartment | EC | gene rule | PMID
biomass0: GramNegativeBiomass auto biomass | 0.246697 L-Arginine [cytosol] + 0.00309647 CoA [cytosol] + 0.127801 L-Methionine [cytosol] + 168.416 H2O [cytosol] + 0.427934 L-Alanine [cytosol] + 0.211073 L-Threonine [cytosol] + 0.00309647 NADP [cytosol] + 0.00309647 Mg [cytosol] + 0.00309647 NAD [cytosol] + 0.00309647 Riboflavin [cytosol] + 168.416 ATP [cytosol] + 0.200831 L-Aspartate [cytosol] + 0.50987 Glycine [cytosol] + 0.285438 L-Lysine [cytosol] + 0.179456 L-Serine [cytosol] + 0.00309647 Siroheme [cytosol] + 0.00309647 Fe2+ [cytosol] + 0.0841036 CTP [cytosol] + 0.135407 GTP [cytosol] + 0.00309647 Putrescine [cytosol] + 0.00309647 Spermidine [cytosol] + 0.219088 L-Glutamate [cytosol] + 0.219088 L-Glutamine [cytosol] + 0.0214393 dATP [cytosol] + 0.0761465 L-Cysteine [cytosol] + 0.0214393 TTP [cytosol] + 0.375389 L-Leucine [cytosol] + 0.00309647 K+ [cytosol] + 0.00309647 S-Adenosyl-L-methionine [cytosol] + Protein biosynthesis [cytosol] + 0.0908319 UTP [cytosol] + 0.120677 L-Tyrosine [cytosol] + DNA replication [cytosol] + 0.00309647 Co2+ [cytosol] + 0.200831 L-Asparagine [cytosol] + 0.0030965 H4MPT [cytosol] + 0.0030965 CoM [cytosol] + 0.00309647 FAD [cytosol] + 0.0472019 L-Tryptophan [cytosol] + 0.0106076 dCTP [cytosol] + 0.00309647 Pyridoxal phosphate [cytosol] + 0.184355 L-Proline [cytosol] + 0.00309647 TPP [cytosol] + 0.0030965 HTP [cytosol] + 0.0030965 Methanofuran [cytosol] + RNA transcription [cytosol] + 0.0030965 Coenzyme F420 [cytosol] + 0.241799 L-Isoleucine [cytosol] + 0.154519 L-Phenylalanine [cytosol] + 0.0106076 dGTP [cytosol] + 0.0792636 L-Histidine [cytosol] + 0.00309647 Cl- [cytosol] + 0.352233 L-Valine [cytosol] + 0.00309647 fe3 [cytosol] + 0.00309647 GSH [cytosol] + 0.00309647 Ca2+ [cytosol] + 0.00309647 Calomide [cytosol] + 0.00309647 ACP [cytosol] + 0.0030965 Factor F430 [cytosol] + 0.0030965 Coenzyme_F420-3[c0] [cytosol] + 0.0030965 Molybdenum [cytosol] + 0.0030965 Archaellin[e0] [extracellular] + 0.0030965 Selenoprotein [cytosol] + 0.0030965 Saturated_CDP-archaeol[c0] [cytosol] + 0.0030965 Saturated_Archaetidylserine[c0] [cytosol] -> 168.416 H+ [cytosol] + 168.416 Phosphate [cytosol] + 168.416 ADP [cytosol] + 0.484612 PPi [cytosol] + 0.00309647 Dimethylbenzimidazole [cytosol] + 0.00309647 apo-ACP [cytosol] + Biomass [cytosol] + 0.00309647 Cobinamide [cytosol] | several | - | - | -
Boundary reactions, extracellular, both ways: Mg; Phosphate; K+; Fe2+; Cl-; Co2+; Thiamin; fe3; H2O; CO2; Zn2+; Nicotinamide ribonucleotide; Cu2+; Mn2+; Ca2+; octadecenoate; NH3; Acetate; H2S; Ni2+; Molybdenum; Flagellin[e0]; Selenate.
Boundary reactions, extracellular, leaves the system: H+; Nitrate; Na+; L-Proline; Taurine; BET; HYXN; Cytosine; Uracil; Urea; ddca; Spermine; Dephospho-CoA; Cobinamide; ocdca; Oxidized glutathione; Myristic acid; Methane; N2; CO; PACT; 4-Hydroxyphenylacetate; Indoleacetate.
Boundary reactions, extracellular, closed by default: L-Glutamine; Formate; L-Alanine; D-Alanine.
Boundary reactions, cytosol, leaves the system: glycogen(n-1); Biomass.
Boundary reactions, extracellular, enters the system: H2.
Boundary reactions, cytosol, both ways: NDP-2-acetamino-2,4-dideoxy-5-O-methyl-hexos-5-ulo-1,5-pyranose[c0]; Membrane_lipid[c0]; tRNA(SeCys).